# Netilmicin
KEGG drug group DG00609

Class
  Antibacterial
  DG01447  Aminoglycoside antibiotic

Members
  D08268  Netilmicin (INN)
  D00867  Netilmicin sulfate (JAN/USP)

Comment
  ATC code: J01GB07 S01AA23
